Pathway figure: Suppression of type I IFN production by Flaviviridae viruses
Paper: Innate Immune Evasion Mediated by Flaviviridae Non-Structural Proteins. Shun Chen, et al. Viruses. 2017 Oct;9(10):291. PMC5691642, F2
Automatic matches of the figure's words to Homo sapiens gene names (unchecked): IRF9, STAT2, MAVS, STAT1, TYK2, LZTR1, IFNAR2, TBK1, IRF3, IRF7

Caption: Suppression of type I IFN production by Flaviviridae viruses. Toll-Like receptors (TLRs) and retinoic acid-inducible gene I (RIG-I) receptors are activated by the virus; host antiviral responses are then activated, leading to the production of type I IFN. The binding of type I IFN to its cognate IFNARs activates the Janus kinase (JAK)-signal transducer and activator of transcription factor (STAT) signalling pathway. Secreted type I IFNs bind their cognate heterodimeric receptors (IFNAR1 and IFNAR2) and induce Tyk2 and Jak1 kinase activation, leading to the formation of the ISGF3 transcription factor complex. The complex translocates into the nucleus and induces the transcription of antiviral IFN-stimulated genes (ISGs). Flaviviridae have developed multiple strategies to escape or counteract host immune responses, including cleaving mitochondrial antiviral signaling (MAVS) by hepatitis C virus (HCV) NS3/4A; competing with MAVS for binding to stimulator of IFN genes (STING) to affect RIG-I-like receptors (RLRs) signalling transduction by HCV NS4B; cleaving STING by dengue virus (DENV) NS2B3; interacting with TANK-binding Kinase (TBK1) by HCV NS2 and NS3; inhibiting TBK1 phosphorylation by West Nile virus (WNV) NS4B and DENV4 NS2A and NS4B; inhibiting interferon regulatory factor-3 (IRF3) phosphorylation by DENV4 NS2A and NS4B and HCV NS3/4A; inhibiting interferon regulatory factor-7 (IRF7) activation by interacting with IRF7; interacting with IFNAR1 by Langat virus (LGTV) NS5; reducing Tyk2 phosphorylation by Japanese encephalitis virus (JEV), DENV and JEV NS5; interacting with STAT1 by DENV NS2A, NS4A and NS4B and JEV NS5; cleaving STAT1 by DENV NS5; inhibiting STAT1 phosphorylation by HCV NS5A, yellow fever virus (YFV) and WNV NS4B; inhibiting STAT2 phosphorylation by Kunjin virus (KUNV) NS2A, NS2B, NS3, NS4A and NS4B; and suppressing double-stranded RNA-activated protein kinase (PKR) and 2’-5’ OAS function by HCV NS5A.
